A compound

Properties:
  Formula: C4H6O3Se
  Exact mass: 181.9482
  Mol weight: 181.06

Reactions:
  Se-Methyl-L-selenocysteine + 4-Methylthio-2-oxobutanoic acid <=> this compound + L-Methionine (R09373, EC 2.6.1.-)

Pathways:
  Selenocompound metabolism (map00450)

The compound described above: Methylselenopyruvate
KEGG compound C18904
Also called: beta-Methylselenopyruvate

Cross-references:
  PubChem: 124489576
